Organism: Homo sapiens (part 1 of 3)

Steps, following the curated links (steps without a link are placed after those that make their inputs), 48 in all:

1. SARS-CoV-2 8 binds class I MHC
During viral infection, T cells recognize the viral antigens presented by class I MHC. SARS-CoV-2 infection down-regulates class I MHC in both infected human angiotensin–converting enzyme 2 (hACE2)-expressing HEK293T cells and infected lung epithelial cells of hACE2 transgene mice (Zhang Y et al. 2021).
SARS-CoV-2 ORF8 (8), which has no orthologous protein in SARS-CoV-1 (Li T et al. 2020), was found to regulate the expression of class I MHC on the surface of the infected cells through an autophagy-dependent lysosomal degradation of class I MHC. Knockdown of viral 8 protein expression in SARS-CoV-2–infected cells restored class I MHC expression (Zhang Y et al. 2021). This interaction leads to impaired antigen presentation.
Inputs: Antigen peptide bound class I MHC [lumenal side of endoplasmic reticulum membrane] + 8 homodimer [endoplasmic reticulum lumen]
Outputs: 8:antigen peptide bound class I MHC [lumenal side of endoplasmic reticulum membrane]
Where:
  Antigen peptide bound class I MHC = complex of B2M(21-119), monoglucosylated MHC class I HC, oligopeptide
  monoglucosylated MHC class I HC = complex of (Glc)1 (GlcNAc)2 (Man)9, Class I MHC heavy chain (MHC HC)
  (Glc)1 (GlcNAc)2 (Man)9 = N-{alpha-Glc-(1->3)-alpha-Man-(1->2)-alpha-Man-(1->2)-alpha-Man-(1->3)-[alpha-Man-(1->2)-alpha-Man-(1->3)-[alpha-Man-(1->2)-alpha-Man-(1->6)]-alpha-Man-(1->6)]-beta-Man-(1->4)-beta-GlcNAc-(1->4)-beta-GlcNAc}-L-Asn residue
  Class I MHC heavy chain (MHC HC) = any of HLA-A, HLA-C, HLA-E, HLA-F, HLA-G, class I MHC B7 (HLA-B), HLA-H
  8 homodimer = complex of 2 8
  8:antigen peptide bound class I MHC = complex of Antigen peptide bound class I MHC, 8 homodimer
References, PMID: 34021074, 33353955
Follows, from another pathway: 8 forms a homodimer; Transport of MHC heterotrimer to ER exit site
Followed by: step 2

2. SARS-CoV-2 8:class I MHC binds BECN1
SARS-CoV-2 ORF8 (8), which has no orthologous protein in SARS-CoV-1 (Li T et al. 2020), was found to regulate the expression of class I MHC on the surface of the infected cells through an autophagy-dependent lysosomal degradation of class I MHC (Zhang Y et al. 2021). Viral 8 co-localized and co-immunoprecipitated with Beclin 1 (BECN1) upon coexpression of tagged proteins in human embryonic kidney 293T (HEK293T) cells. SARS-CoV-2 8 failed to induce class I MHC degradation in BECN1-deficient cells (Zhang Y et al. 2021). The data suggest that 8 (ORF8) induces BECN1-dependent autophagy to degrade class I MHC (Zhang Y et al. 2021).
Inputs: 8:antigen peptide bound class I MHC [lumenal side of endoplasmic reticulum membrane] + ATG14:PIK3C3:PIK3R4:BECN1 [endoplasmic reticulum membrane]
Outputs: 8:class I MHC:BECN1 complex [endoplasmic reticulum membrane]
Where:
  ATG14:PIK3C3:PIK3R4:BECN1 = complex of PIK3C3, BECN1, PIK3R4, ATG14
  8:class I MHC:BECN1 complex = complex of 8:antigen peptide bound class I MHC, ATG14:PIK3C3:PIK3R4:BECN1
References, PMID: 34021074, 33353955

3. Capturing cargo and formation of prebudding complex
The cytoplasmic tails of MHC class I molecules do not possess any of the known ER export sequences. BAP31 acts as a cargo receptor by exporting peptide-loaded class I MHC molecules to the ER exit sites or ER/Golgi intermediate compartment. Sec24 of the Sec23-Sec24/Sar1-GTP complex catches cargo by direct contact, forming the prebudding complex. Sar1/Sec23-Sec24 can bring about curvature of the membrane in the formation of vesicle. The cargo (antigen-bound MHC) accumulates within the COPII vesicle by binding to the Sec24 polypeptide of the COPII coat.
SARS-CoV-2 ORF8 (8) induces BECN1-dependent autophagy to degrade class I MHC leading to impaired antigen presentation (Zhang Y et al. 2021).
Inputs: Antigen peptide bound class I MHC [lumenal side of endoplasmic reticulum membrane] + SAR1B:GTP:SEC23:SEC24 [endoplasmic reticulum membrane]
Outputs: Sar1p:GTP:Sec23p:Sec24p:Ag bound MHC class I [lumenal side of endoplasmic reticulum membrane]
Negative regulators: 8:class I MHC:BECN1 complex [endoplasmic reticulum membrane] (active unit: 8 homodimer)
Where:
  SAR1B:GTP:SEC23:SEC24 = complex of SEC23:SEC24, SAR1B:GTP
  SEC23:SEC24 = complex of SEC23A, SEC24
  SEC24 = any of SEC24A, SEC24B, SEC24C, SEC24D
  SAR1B:GTP = complex of GTP, SAR1B
  Sar1p:GTP:Sec23p:Sec24p:Ag bound MHC class I = complex of Antigen peptide bound class I MHC, SEC23:SEC24, SAR1B:GTP
References, PMID: 10825291, 11163199, 17316621, 34021074, 10982397
Follows, from another pathway: Transport of MHC heterotrimer to ER exit site; Coat Assembly
Leads on, in another pathway, to: Recruitment of Sec31p:Sec13p to prebudding complex and formation of COPII vesicle

4. SARS-CoV-2 nsp3 deISGylates ISGylated IRF3
The endopeptidase activity of SARS-CoV-2 nsp3 (PLpro) includes cleavage of ISG15 from ISGylated proteins, so called deISGylation (Leite et al, 2021). Since interferon responsive factor 3 (IRF3) is ISGylated this activity contributes to the cleavage of IRF3 and attenuates type I interferon responses (Freitas et al, 2020; Shin et al, 2020).
Inputs: ISGylated IRF3 + H2O
Outputs: IRF3 + ISG15
Compartment: cytosol
Catalyst: N-glycan nsp3 [endoplasmic reticulum membrane], ISG15-specific peptidase activity
Where:
  ISGylated IRF3 = complex of IRF3, ISG15
  N-glycan nsp3 = any of N-glycan pp1a-nsp3 (ORF1ab), N-glycan pp1ab-nsp3 (rep)
  N-glycan pp1a-nsp3 (ORF1ab): with N-glycosylated residue
  N-glycan pp1ab-nsp3 (rep): with N-glycosylated residue
References, PMID: 32428392, 33024073, 34110168, 32726803
Follows, from another pathway: nsp3 is glycosylated; ISGylation of IRF3
Followed by: step 5

5. SARS-CoV-2 nsp3 cleaves IRF3
SARS-CoV-2 nsp3 protease (PLpro) specifically cleaves IRF3 at the LGGG motif and decreases IRF3 levels in COVID-19. Infection with a mutant having inhibited protease activity did not decrease IRF3 levels, demonstrating that the decrease of IRF3 is linked to the protease activity of nsp3 (Moustaqil et al, 2021). The nsp3-mediated cleavage of IRF3 attenuates type I interferon responses.
Inputs: IRF3 + H2O
Outputs: IRF3(2-271) + IRF3(272-427)
Compartment: cytosol
Catalyst: N-glycan nsp3 [endoplasmic reticulum membrane], cysteine-type endopeptidase activity (EC 3.4.22.-)
References, PMID: 33372854
Follows, from another pathway: nsp3 is glycosylated

6. CREBBP acetylates SARS-CoV-2 N at K375
SARS-CoV-2 nucleocapsid protein (N) can undergo liquid-liquid phase separation (LLPS) with RNA (Wu Y et al. 2021; Wang S et al. 2021; Cubuk J et al. 2021; Lu S et al. 2021). The C-terminal dimerization domain (CTD) of viral N is essential for LLPS (Wu Y et al. 2021; Wang S et al. 2021). Acetylation of viral N at K375, a motif that is adjacent to the CTD, reduced LLPS and its ability to bind RNA (Wang S et al. 2021). Host CREB-binding protein (CREBBP, CBP) mediated acetylation of N at K375 upon co-expression of tagged proteins in human embryonic kidney 293T cells (HEK293T cells), while CREBBP deficiency caused by small interfering RNA (siRNA) inhibited N acetylation (Wang S et al. 2021). Further, SARS-CoV-2 N:RNA LLPS recruited mitochondrial antiviral-signaling protein (MAVS) (Wang S et al. 2021), TGF-beta-activated kinase 1 (TAK1) and IκB kinase (IKK) complexes (Wu Y et al. 2021). The interaction with MAVS supressed MAVS downstream signaling, while N binding to TAK1 or IKBKB enhanced NB-kappaM activation. CTD of N was essential for these interactions (Wu Y et al. 2021; Wang S et al. 2021). The data suggest that acetylation of viral N at K375 abrogates its LLPS and the N-mediated modulation of host antiviral responses.
Inputs: Ac-CoA + N dimer
Outputs: SUMO1-K62,ADPr-,p-11S,2T,met-2R,Ac-K375-N dimer + CoA-SH
Compartment: cytosol
Catalyst: CREBBP, protein-lysine-acetyltransferase activity (EC 2.3.1.48)
Where:
  Ac-CoA = acetyl-CoA(4-)
  N dimer = complex of 2 SUMO1-K62-ADPr-p-11S,2T-metR95,177-N {sumoylated lysine at 61, adenosine diphosphoribosyl (ADP-ribosyl) modified residue, O-phospho-L-serine at 188, O-phospho-L-serine at 206, O-phospho-L-serine at 176, O-phospho-L-serine at 180, O-phospho-L-serine at 184, O-phospho-L-serine at 194, O-phospho-L-threonine at 198, O-phospho-L-serine at 202, O-phospho-L-serine at 201, O-phospho-L-threonine at 205, O-phospho-L-serine at 23, O-phospho-L-serine at 79, O-phospho-L-serine at 183, omega-N-methyl-L-arginine at 95, omega-N-methyl-L-arginine at 177}
  SUMO1-K62,ADPr-,p-11S,2T,met-2R,Ac-K375-N dimer = complex of 2 SUMO1-K62,ADPr-,p-11S,2T,met-R95,177,Ac-K375-N
  SUMO1-K62,ADPr-,p-11S,2T,met-R95,177,Ac-K375-N: with sumoylated lysine at 61, adenosine diphosphoribosyl (ADP-ribosyl) modified residue, O-phospho-L-serine at 188, O-phospho-L-serine at 206, O-phospho-L-serine at 176, O-phospho-L-serine at 180, O-phospho-L-serine at 184, O-phospho-L-serine at 194, O-phospho-L-threonine at 198, O-phospho-L-serine at 202, O-phospho-L-serine at 201, O-phospho-L-threonine at 205, O-phospho-L-serine at 23, O-phospho-L-serine at 79, O-phospho-L-serine at 183, omega-N-methyl-L-arginine at 95, omega-N-methyl-L-arginine at 177, N6-acetyl-L-lysine at 375
  CoA-SH = coenzyme A(4-)
References, PMID: 33895773, 33782395, 34239064, 33479198
Follows, from another pathway: Dimerisation of nucleoprotein

7. SARS-CoV-2 N binds MAVS
SARS-CoV-2 nucleocapsid protein (N) can undergo liquid-liquid phase separation (LLPS) with RNA (Wu Y et al. 2021; Wang S et al. 2021; Cubuk J et al. 2021; Lu S et al. 2021). SARS-CoV-2 N:RNA LLPS recruits mitochondrial antiviral-signaling protein (MAVS) and downregulates MAVS-dependent induction of type I interferon (IFN) (Wang S et al. 2021). The dimerization domain (DD) of viral N is essential for LLPS and dampening MAVS-mediated type I interferon (IFN) production in mammalian cells. Deletion of DD or targeting it by inhibitors almost completely abolished SARS-CoV-2 N LLPS and enhanced the innate antiviral response both in vitro and in vivo (Wang S et al. 2021).
Co-immunoprecipitation experiments showed interactions between SARS-CoV-2 N and human MAVS upon co-expression of tagged proteins in human embryonic kidney 293T cells (HEK293T cells). Endogenous MAVS immunoprecipitated together with N in human epithelial Caco-2 cells infected with SARS-CoV-2. Overexpression of N negatively regulated activation of TBK1 and IRF3 and suppressed interactions of endogenous MAVS with endogenous TRIM31 and DDX58 (RIG-I) in Sendai virus (SeV)-stimulated HEK293T and human lung carcinoma A549 cells. In addition, tandem ubiquitin-binding entities (TUBE)-based pull-down method showed that expression of N strongly inhibited K63-linked polyubiquitination of MAVS in SeV-stimulated HEK293T and A549 cells. MAVS aggregation was also impaired by viral N. Further, acetylation by host CREB-binding protein (CREBBP, CBP) at Lys375 of viral N abrogates its LLPS and the N-mediated suppression of MAVS signaling (Wang S et al. 2021). Overall, the data suggest that SARS-CoV-2 N:RNA LLPS inhibits MAVS-mediated production of type I and III IFNs by preventing the formation of the MAVS signalosome complex.
Inputs: MAVS [mitochondrial outer membrane] + N dimer [cytosol]
Outputs: N:MAVS [cytosol]
Negative regulators: SUMO1-K62,ADPr-,p-11S,2T,met-2R,Ac-K375-N dimer [cytosol]
Where:
  N:MAVS = complex of MAVS, N dimer
References, PMID: 33895773, 33782395, 34239064, 33479198
Follows, from another pathway: Dimerisation of nucleoprotein

8. SARS-CoV-2 N binds TAK1
Several studies showed that viral RNA binding to SARS-CoV-2 nucleocapsid (N) protein induces liquid-liquid phase separation (LLPS) (Wu Y et al. 2021; Wang S et al. 2021; Cubuk J et al. 2021; Lu S et al. 2021). Viral N protein:RNA LLPS recruits TGF-beta-activated kinase 1 (TAK1) and IκB kinase (IKK) complexes and enhances their interaction which in turn promotes NF-kappaB activation and expression of pro-inflammatory cytokines (Wu Y et al. 2021). The C-terminal domain (CTD) of viral N is essential for LLPS (Wu Y et al. 2021; Wang S et al. 2021) and induction of NF-kappaB signaling in mammalian cells (Wu Y et al. 2021). Deletion of CTD abolished SARS-CoV-2 N LLPS and the recruitment of TAK1/IKK complexes. Co-immunoprecipitation analysis revealed that SARS-CoV-2 N protein interacted with the components of the TAK1 complex and the IKK complex, including TAK1, TAB1, TAB2, IKBKA (CHUK), IKBKB, and NEMO (IKBKG) upon co-expression in human embryonic kidney 293T (HEK293T) cells (Wu Y et al. 2021). Endogenous IKK and TAK1 immunoprecipitated together with N in human lung cancer Calu3 cells infected with SARS-CoV-2. Immunofluorescence analysis further revealed the enhanced co-localization between N protein and IKBKB after SARS-CoV-2 infection in human hepatoma Huh7 cells. These data sugget that SARS-CoV-2 N:RNA LLPS serves as a platform to enhance the interaction between TAK1 and IKK complexes promoting NF-kappaB-dependent inflammatory responses (Wu Y et al. 2021).
Inputs: TAK1 complex + N dimer
Outputs: N:TAK1complex
Compartment: cytosol
Where:
  TAK1 complex = complex of TAB2,TAB3, TAB1, MAP3K7
  TAB2,TAB3 = any of TAB2, TAB3
  N:TAK1complex = complex of TAK1 complex, N dimer
References, PMID: 33895773, 33782395, 34239064, 33479198
Follows, from another pathway: Dimerisation of nucleoprotein

9. N:CHUK:IKBKB:IKBKG
Viral RNA binding to SARS-CoV-2 nucleocapsid protein (N) induces liquid-liquid phase separation (LLPS) (Wu Y et al. 2021; Wang S et al. 2021; Cubuk J et al. 2021; Lu S et al. 2021). Viral N protein:RNA LLPS recruits TGF-beta-activated kinase 1 (TAK1) and IκB kinase (IKK) complexes and enhances their interaction which in turn promotes NF-kappaB activation and expression of pro-inflammatory cytokines (Wu Y et al. 2021). The C-terminal domain (CTD) of viral N is essential for LLPS (Wu Y et al. 2021; Wang S et al. 2021) and induction of NF-kappaB signaling in mammalian cells (Wu Y et al. 2021). Deletion of CTD abolished SARS-CoV-2 N LLPS and the recruitment of TAK1/IKK complexes. Co-immunoprecipitation analysis revealed that SARS-CoV-2 N protein interacted with the components of the TAK1 complex and the IKK complex, including TAK1, TAB1, TAB2, IKBKA (CHUK), IKBKB, and NEMO (IKBKG) upon co-expression in human embryonic kidney 293T (HEK293T) cells (Wu Y et al. 2021). Endogenous IKK and TAK1 immunoprecipitated together with N in human lung cancer Calu3 cells infected with SARS-CoV-2. Immunofluorescence analysis further revealed the enhanced co-localization between N protein and IKBKB after SARS-CoV-2 infection in human hepatoma Huh7 cells. These data suggest that SARS-CoV-2 N:RNA LLPS serves as a platform to enhance the interaction between TAK1 and IKK complexes promoting NF-kappaB-dependent inflammatory responses (Wu Y et al. 2021).
Inputs: N dimer + CHUK:IKBKB:IKBKG
Outputs: N:CHUK:IKBKB:IKBKG
Compartment: cytosol
Where:
  CHUK:IKBKB:IKBKG = complex of CHUK, IKBKG, IKBKB
  N:CHUK:IKBKB:IKBKG = complex of N dimer, CHUK:IKBKB:IKBKG
References, PMID: 33895773, 33782395, 34239064, 33479198
Follows, from another pathway: Dimerisation of nucleoprotein

10. Activated TAK1 mediates phosphorylation of the IKK Complex
In humans, the IkB kinase (IKK) complex serves as the master regulator for the activation of NF-kappa-B by various stimuli. The IKK complex contains two catalytic subunits, IKK alpha (IKKa, IKK1 or CHUK) and IKK beta (IKKb, IKK2, IKBKB) associated with a regulatory subunit NEMO (IKK gamma or IKBKG). Each catalytic IKK subunit has an N-terminal kinase domain and leucine zipper (LZ) motifs, a helix-loop-helix (HLH) and a C-terminal NEMO binding domain (NBD). IKK catalytic subunits are dimerized through their LZ motifs. In the classical or canonical NF-kappa-B pathway, the activation of the IKK complex is dependent on the phosphorylation of IKKb (IKBKB) at its activation loop and the ubiquitination of IKBKG (NEMO) (Solt et al 2009; Li et al 2002). IKKb (IKBKB) is phosphorylated at Ser177 and Ser181 (Wang et al. 2001). IKBKG (NEMO) ubiquitination by TRAF6 is required for optimal activation of the IKK kinase activity; it is unclear if NEMO subunit undergoes K63-linked or linear ubiquitination. Activated IKK complex phosphorylates IkB alpha (IkBa or NFKBIA) on Ser32 and Ser36 leading to K48-linked ubiquitination and proteasome-dependent degradation of IkB alpha. This leads to the release of active NF-kappa-B dimers.
This Reactome event shows phosphorylation of IKK beta (IKBKB) by TGF-β–activated kinase 1 (TAK1), encoded by the MAP3K7 gene. TAK1 functions downstream of receptor signaling complexes in TLR, TNF-alpha and IL-1 signaling pathways (Xu & Lei 2021). TAK1 appears to be essential for IL-1-induced NF-kappa-B activation since a specific TAK1 inhibitor (5Z)-7-oxozeaenol prevents NF-kappa-B activation in human umbilical vein endothelial cells (HUVEC) (Lammel 2020); also, it prevents NF-kappa-B-mediated TNF production in human myeloid leukaemia U937 cells (Rawlins et al. 1999). TAK1 functions through assembling the TAK1 complex consisting of the coactivators TAB1 and either TAB2 or TAB3 (Shibuya et al. 1996, Sakurai et al. 2000; Xu & Lei 2021). TAB1 promotes TAK1 autophosphorylation at the kinase activation lobe (Sakurai et al. 2000; Brown et al. 2005). The TAK1 complex is regulated by polyubiquitination. The binding of TAB2 or TAB3 to polyubiquitinated TRAF6 may facilitate polyubiquitination of TAB2, -3 by TRAF6 (Ishitani et al. 2003), which in turn results in conformational changes within the TAK1 complex. TAB2 or -3 is recruited to K63-linked polyubiquitin chains of receptor interacting protein (RIP) kinase RIP1 (RIPK1) via the Zinc finger domain of TAB2 or TAB3. RIPK1 functions as an essential component of inflammatory and immune signaling pathways. Ubiquitination of RIPK1 follows the recruitment of TRADD and TRAF2 or -5 (the latter functions as the E3 ubiquitin ligase, but also cIAP1,-2 can ubiquitinate RIPK1 as a response to TNF receptor engagement (Varfolomeev et al. 2008). The IKK complex is also recruited ubiquitin (Ub) chains via its Ub binding domain. Polyubiquitin chains may function as a scaffold for higher order signaling complexes bringing the TAK1 and IKK complexes in close proximity and allowing TAK1 to phosphorylate IKBKB (IKK2) (Kanayama et al. 2004).
The alternative (non-canonical) pathway can be activated via CD40, LTßR, BAFF, RANK, and is therefore limited to cells which express these receptors. It leads to NIK-mediated phosphorylation of IKKa (IKK1, CHUK), which phosphorylates the NFKB2 (p52) precursor p100, leading to the ubiquitin-dependent degradation of its C-terminal part (processing of p100 to the mature p52 subunit) and releasing the NFKB2:RelB complex (Sun 2017). In non-stimulated cells NIK is constitutively degraded by the cIAP1/2:TRAF2:TRAF3 Ub ligase complex; following stimulation, the complex is recruited to the respective receptor comlex where cIAPs ubiquitinates TRAF3, resulting it its degradation and stabilization of NIK. NIK then phosphorylates and activates IKK1 (CHUK), leading to the NFKB2:RelB complex activation (Sun 2017). TRAF3 deubiquitylation by OTUD7B downregulates the NIK-mediated NF-kappa-B activation. (Hu et al 2013). In addition, TAK1 has been shown to interact with NIK and with IKK2, and TAK1 can be stimulated by anti-apoptotic protein, XIAP (Hofer-Warbinek et al. 2000). XIAP is an NF-kB dependent gene, therefore its expression represents a positive regulatory circuit. NIK is also involved in the classical pathway, and is activated by TAK1 in the IL-1 signalling pathway (Ninomiya-Tsui et al. 1999) and Hemophilus influenzae-induced TLR2 signalling pathway (Shuto et al. 2001).
RNA-induced liquid phase separation of SARS-CoV-2 nucleocapsid (N) protein serves as a platform to enhance the interaction between TAK1 and IKK complexes promoting NF-kappa-B-dependent inflammatory responses (Wu Y et al. 2021).
Inputs: 2 ATP + CHUK:IKBKB:IKBKG
Outputs: p-S177,S181-IKKB:IKKA:NEMO + 2 ADP
Compartment: cytosol
Catalyst: Activated TAK complexes, protein serine/threonine kinase activity (active unit: p-T184,T187-MAP3K7) (EC 2.7.11.-)
Activated by: N:CHUK:IKBKB:IKBKG (active unit: N dimer) | N:TAK1complex (active unit: N dimer)
Where:
  p-S177,S181-IKKB:IKKA:NEMO = complex of CHUK, p-S177,S181-IKBKB, IKBKG
  p-S177,S181-IKBKB: with O-phospho-L-serine at 177, O-phospho-L-serine at 181
  Activated TAK complexes = any of hp-IRAK1:K63polyUboligo-TRAF6:Activated TAK1 complex, PAMP:NOD oligomer:K63-polyUb-RIP2:NEMO:activated TAK1 complex, K63pUb-TRAF6:TAB1:TAB2,TAB3:free pUb:p-T-TAK1, p-IRAK2:K63-linked pUb oligo-TRAF6:free K63-linked pUb:p-TAK1complex
  hp-IRAK1:K63polyUboligo-TRAF6:Activated TAK1 complex = complex of TAK1 complex, hp-IRAK1:3xK63-polyUb-TRAF6:3xUBE2N:UBE2V1
  hp-IRAK1:3xK63-polyUb-TRAF6:3xUBE2N:UBE2V1 = complex of hp-IRAK1:K63polyUb-TRAF6, 2 K63polyUb-TRAF6, 3 UBE2N:UBE2V1
  hp-IRAK1:K63polyUb-TRAF6 = complex of p-2S,S376,T,T209,T387-IRAK1, K63polyUb-TRAF6
  p-2S,S376,T,T209,T387-IRAK1: with O-phospho-L-threonine at 387, O-phospho-L-serine at 376, O-phospho-L-threonine at 209, 2 x O-phospho-L-serine, O-phospho-L-threonine
  K63polyUb-TRAF6: with ubiquitinylated lysine at 124
  UBE2N:UBE2V1 = complex of UBE2V1, UBE2N(1-152)
  PAMP:NOD oligomer:K63-polyUb-RIP2:NEMO:activated TAK1 complex = complex of TAK1 complex, PAMP:NOD oligomer:K63-polyUb-RIP2:NEMO
  PAMP:NOD oligomer:K63-polyUb-RIP2:NEMO = complex of PAMP:NOD oligomer:K63-Ub-RIP2, IKBKG
  PAMP:NOD oligomer:K63-Ub-RIP2 = complex of PAMP:NOD oligomer, 6 Ub-209-RIPK2
  PAMP:NOD oligomer = any of NOD1:iE-DAP oligomer, MDP:NOD2 oligomer
  NOD1:iE-DAP oligomer = complex of 6 NOD1:iE-DAP
  NOD1:iE-DAP = complex of NOD1, iE-DAP
  iE-DAP = gamma-D-glutamyl-meso-diaminopimelic acid
  MDP:NOD2 oligomer = complex of 6 MDP:NOD2
  MDP:NOD2 = complex of MDP, NOD2
  MDP = muramyl dipeptide
  Ub-209-RIPK2: with ubiquitinylated lysine at 209
  K63pUb-TRAF6:TAB1:TAB2,TAB3:free pUb:p-T-TAK1 = complex of 2 TAB2,TAB3, K63polyUb-TRAF6, 2 TAB1, 2 p-T184,T187-MAP3K7, 2 K63polyUb
  p-T184,T187-MAP3K7: with O-phospho-L-threonine at 184, O-phospho-L-threonine at 187
  p-IRAK2:K63-linked pUb oligo-TRAF6:free K63-linked pUb:p-TAK1complex = complex of p-IRAK2:K63-linked pUb oligo-TRAF6, 3 p-T184,T187-MAP3K7, 3 K63polyUb
  p-IRAK2:K63-linked pUb oligo-TRAF6 = complex of 3 K63polyUb-TRAF6, p-IRAK2
  p-IRAK2: with phosphorylated residue
References, PMID: 17496917, 17047224, 8638164, 11460167, 14514672, 11438700, 16289117, 28580957, 19666475, 23334419, 33469458, 18621737, 14633987, 33895773, 10606001, 9744859, 32825714, 15327770, 10838074, 10094049, 10807933, 12221085, 20300203
Follows, from another pathway: Auto phosphorylation of TAK1 bound to p-IRAK2:pUb oligo-TRAF6: free K63 pUb:TAB1:TAB2/TAB3; CHUK, IKBKB and IKBKG form IKK complex; Phosphorylated TAK1 dissociates from the TLR3 receptor complex; Activation of TAK1 complex bound to activated TLR4 complex; TAK1 is activated; Auto phosphorylation of TAK1 within the ALPK1:ADP-heptose:p-T9-TIFA:pUb-TRAF6: free K63 pUb:TAB1:TAB2/TAB3 :MAP3K7 complex
Leads on, in another pathway, to: Active IKK Complex phosphorylates NF-kappa-B inhibitor; NLRX1 binds CHUK:IKBKB:IKBKG; Active IKBKB phosphorylates NF-kappa-B inhibitor; MAP3K8 is phosphorylated; Activated IKBKB phosphorylates IRF5; IKBKB phosphorylates NFkB p105 within the NFkB p105:TPL2:ABIN2 complex; IKBKB phosphorylates TPL2 (MAP3K8) at Ser400

11. SARS-CoV-2 6 binds NUP98:RAE1 within NPC
Accessory protein ORF6 (6) of severe acute respiratory syndrome coronavirus type 2 (SARS-CoV-2) exhibited strong inhibition on type I interferon (IFN)-responsive promoter activation in human embryonic kidney 293 (HEK293) cells that were transfected with either IFN-stimulated response element (ISRE) luciferase reporter plasmid and viral protein 6 expressing plasmid (Li JY et al. 2020; Yuen CK et al. 2020; Xia H et al. 2020; Miorin L et al. 2020). Fluorescence microscopy revealed that the expression of viral 6 (ORF6) protein blocked translocation of interferon regulatory factor 3 (IRF3) to the cell nucleus in poly(I:C)-induced human alveolar basal epithelial A549 cells (Xia H et al. 2020) and in Sendai virus (SeV)-induced HEK293 cells (Lei X et a. 2020; Yuen CK et al. 2020). The overexpression of ORF6 also blocked the nuclear translocation of signal transducer and activator of transcription 1 (STAT1) and STAT2 in HEK293T cells and African green monkey kidney (Vero) cells (Xia H et al. 2020; Lei X et a. 2020; Miorin L et al. 2020). Upon activation, IRF3:IRF3, STAT1:STAT1 or STAT1:STAT2 dimers translocate into the nucleus by binding to the import receptor karyopherin (importin) alpha proteins such as KPNA1 which bind to nuclear localization signals (NLS) in cargo substrates. KPNA1 in turn interacts with karyopherin (importin) β‑1 (KPNB1), which mediates docking of NLS-containing cargo substrate bound to importin alpha subunit to the nuclear pore complex (NPC). SARS-CoV-2 6 (ORF6) was found to bind KPNA2 blocking IRF3 and STAT nuclear translocation (Xia H et al. 2020). In addition, viral ORF6 localized at NPC where it directly interacted with NUP98 and RAE1 in ORF6-expressing HEK293T cells (Miorin L et al. 2020; Addetia A et al. 2021; Kato K et al. 2021). Mass spectrometry-based proteomics further confirm the 6:NUP98:RAE1 complex formation (Gordon DE et al. 2020; Meyers JM et al. 2021). Orf6 binding to NUP98 is thought to impair docking of he NLS‑cargo:KPNA1:KPNB1 ternary complexes at the NPC (Miorin L et al. 2020). Similar findings were reported for SARS-CoV-1 ORF6 which inhibited IRF3-regulated interferon production (Kopecky-Bromberg SA et al. 2007) and antagonized STAT1 function (interferon signalling) by tethering the nuclear import factors KPNA2 and KPNB1 to the ER/Golgi membrane (Frieman M et al. 2007) or by impairing docking of cargo-receptor (karyopherin/importin) complex thus disrupting nuclear import (Miorin L et al. 2020).
In addition to blocking nuclear import of host proteins, targeting the NUP98:RAE complex by SARS-CoV-2 6 prevents host mRNA export through NPC (Addetia A et al. 2021; Kato K et al. 2021).
Inputs: Nuclear Pore Complex (NPC) [nuclear envelope] + 6(1-61) [cytosol]
Outputs: 6:NPC [nuclear envelope]
Where:
  Nuclear Pore Complex (NPC) = complex of 16 NUP210, 32 Nup107-160 complex, 32 Nup62 Complex, 32 Nup93 complex, 16 Tpr, 16 POM121, 32 Nup50, 8 Nup153, 8 AAAS(1-546), 8 Nup214, 48 RAE1, 8 NUP98, 16 Nup188, 8 RANBP2, 16 NUPL2 (NUP42), 32 NDC1, 32 Nup88, 16 SEH1L-2
  Nup107-160 complex = complex of Nup107, SEC13, NUP98-5, Nup37, Nup133, SEH1L-1, Nup85, Nup160, Nup43
  Nup62 Complex = complex of Nup62, Nup54, NUP58
  NUP58 = any of NUP58-1, NUP58-2
  Nup93 complex = complex of Nup93, NUP35, Nup205, Nup155
  POM121 = any of POM121, POM121C
  NUP98 = any of NUP98-4, NUP98-3
  6:NPC = complex of Nuclear Pore Complex (NPC), 6(1-61)
References, PMID: 33097660, 33849972, 34597346, 32353859, 32979938, 33360543, 32589897
Follows, from another pathway: 6 localizes to the nuclear envelope

12. SARS-CoV-2 nsp3 deISGylates ISGylated IFIH1
Interferon-induced helicase C domain-containing protein 1 (IFIH1, also known as MDA5) functions as a cytoplasmic sensor of viral RNA to induce production of type I interferons and proinflammatory cytokines. ISGylation at K23 and K43 in the N-terminal caspase activation and recruitment domains (CARDs) of IFIH1 promotes oligomerization and signalig of IFIH1 in human cells upon infections caused by a range of viruses including coronaviruses, flaviviruses and picornaviruses (Liu GQ et al. 2021). SARS-CoV-2 infection activates the type I IFN production in a IFIH1-dependent manner (Yin X et al. 2021; Liu GQ et al. 2021). The SARS-CoV-2 papain-like protease (nsp3) binds to IFIH1 upon co-expression in human embryonic kidney 293T cells (HEK293T) (Liu GQ et al. 2021). This interaction antagonizes the antiviral host response by removing ISG15 from IFIH1 (Liu GQ et al. 2021). Viral nsp3 was found to interact with endogenous IFIH1 (MDA5) in SARS-CoV-2-infected human lung carcinoma A549 cells expressing human ACE2 (Liu GQ et al. 2021). In addition, papain-like proteases derived from other coronaviruses, SARS-CoV-1, MERS-CoV, murine hepatitis virus (MHV), and human HCoV-NL63 (NL63) also target IFIH1 to reduce ISGylation of IFIH1 upon co-expression of viral proteins and IFIH1 in HEK293T (Liu GQ et al. 2021). This Reactome event shows deISGylation of IFIH1 by SARS-COV-2 nsp3.
Inputs: H2O + ISGylated IFIH1
Outputs: ISG15 + MDA5:DAK
Compartment: cytosol
Catalyst: N-glycan nsp3 [endoplasmic reticulum membrane], ISG15-specific peptidase activity
Where:
  ISGylated IFIH1 = complex of ISG15, MDA5:DAK
  MDA5:DAK = complex of IFIH1, TKFC
References, PMID: 33727702, 33440148
Follows, from another pathway: nsp3 is glycosylated
Followed by: step 13

13. dsRNA binds to MDA5
Coronaviruses (CoVs) are positive-sense RNA viruses that replicate in the interior of double membrane vesicles in the cytoplasm of infected cells (Stertz et al. 2007; Knoops K et al. 2008; V’kovski P et al. 2021). The replication strategy of CoVs can generate double-stranded RNA (dsRNA) intermediates, that may act as pathogen-associated molecular patterns (PAMPs) recognized by cytoplasmic pattern recognition receptor (PRR) such as interferon-induced helicase C domain-containing protein 1 (IFIH1, MDA5). Upon sensing long dsRNA species, IFIH1 binds to the caspase activation and recruitment domain (CARD) of mitochondrial antiviral-signaling protein (MAVS, IPS-1) leading to activation of the type I interferon (IFN)-mediated antiviral response. Knockdown by siRNA/shRNA and CRISPR/Cas9 genetic ablation showed that IFIH1 senses severe acute respiratory syndrome coronavirus type 2 (SARS-CoV-2) infection in human adenocarcinoma-derived lung epithelial Calu-3 cells (Sampaio NG et al. 2021; Yin X et al. 2021; Rebendenne A et al. 2021; Thorne LG et al. 2021). The IFIH1-MAVS-IRF3 signaling axis was necessary for production of type I and III IFNs, but not pro-inflammatory cytokines, in SARS-CoV-2-infected cells (Sampaio NG et al. 2021; Yin X et al. 2021).
Viruses have developed strategies to evade detection by PRRs. For example, viral RNA replication intermediates derived from SARS-CoV-1 and murine coronavirus mouse hepatitis virus (MHV) were shown to associate with the replicase-transcriptase complex (RTC) bound to double membrane vesicles, which protected viral RNA from host sensors (Stertz et al. 2007; Knoops K et al. 2008; Athmer J et al. 2017). CoV's RTC contains several virus-encoded RNA-processing enzymes, which can also protect the viral RNA from recognition by host RNA sensors. Among these, nonstructural protein 15 (nsp15), a highly conserved nidovirus component with endoribonuclease activity. SARS-CoV-1 nsp15 binds and cleaves viral polyuridine (polyU) RNA sequences degrading dsRNA at the site of viral RNA synthesis (Deng X et al. 2017; Deng X & Baker SC 2018). Similar to SARS-CoV-1 nsp15, SARS-CoV-2 nsp15 showed endoribonuclease activity and hydrolyzed 4, 7, and 20 nucleotide long RNAs (Kim Y et al. 2021). Mutations in the SARS-CoV-2 nsp15 catalytic site resulted in reduced or abrogated RNA cleavage (Frazier MN et al. 2021). Viral nsp15-mediated cleavage of RNA prevented activation of host dsRNA sensors dampening IFN production in mammalian cells during CoV infection (Kindler E et al. 2017; Deng X et al. 2017; Hackbar M et al. 2020). In addition, nsp14 of SARS-CoV-2 possesses guanine-N7-methyltransferase activity that can mimic host 5'-cap structure on the viral RNA (Yan L et al. 2021). Overexpression of SARS-CoV-2 nsp14 inhibits the production of IFN-beta and IFN-stimulated genes (Yuen CK et al. 2020; Xia H et al. 2020; Hsu JCC et al. 2021). CoV's nsp16 further modifies this cap with its 2’-O-methyl-transferase activity, allowing the virus to efficiently evade recognition by IFIH1 (MDA5) and DDX58 (RIG-I) (Chen Y et al. 2011; Menachery VD et al. 2014; Daffis S et al. 2010). SARS-CoV-1 with a mutated nsp16 displays reduced virulence that is dependent on IFIH1 sensing (Menachery VD et al. 2014). Mutated nsp16 also attenuates virulence in MERS-CoV and reduces disease severity in infected mice (Menachery VD et al. 2017). Thus, nsp16 is critical to alter the type I IFN-mediated innate antiviral response upon SARS-CoV-1 and MERS-CoV infections.
Nsp15 derived from SARS‐CoV‐2 shares 88% sequence identity and 95% similarity with its known closest homolog from SARS‐CoV-1 suggesting that both homologs have similar function as potent interferon antagonists (Kim Y et al. 2020, 2021). The amino acid sequence alignment of nsp14 and nsp16 from SARS-CoV-2 and of SARS-CoV-1 showed 95 and 93% of sequence identity respectively (Yoshimoto FK 2020). Structural studies and computational analysis suggest that properties and biological functions of SARS-CoV-2 nsp14 and nsp16 could be very similar to these of SARS-CoV-1 (Rosas-Lemus M et al. 2020; Lin S et al. 2020; Viswanathan T et al. 2020; Krafcikova P et al. 2020; Jiang Y et al. 2020; Wilamowski M et al. 2021).
This Reactome event describes IFIH1-mediated sensing of SARS-CoV-2-derived dsRNA. The event is modulated by virus-encoded nsp14, nsp15 and nsp16. However regulation of host RNA sensors by these SARS-CoV-2 RNA-processing enzymes needs further studies.
Inputs: SARS-CoV-2 dsRNA intermediates:RTC [double membrane vesicle viral factory outer membrane] + MDA5:DAK [cytosol]
Outputs: SARS-CoV-2 dsRNA intermediates:IFIH1 [double membrane vesicle viral factory outer membrane] + TKFC [cytosol]
Negative regulators: RTC [double membrane vesicle viral factory outer membrane] (active unit: pp1ab-nsp14 (rep)(5926-6452), pp1ab-nsp16 (rep)(6799-7096), pp1ab-nsp15 (rep)(6453-6798))
Where:
  SARS-CoV-2 dsRNA intermediates:RTC = any of SARS-CoV-2 5'-poly(U)-gRNA complement (minus strand):RTC, SARS-CoV-2 gRNA:RTC: 5'-poly(U) RNA minus strand
  SARS-CoV-2 5'-poly(U)-gRNA complement (minus strand):RTC = complex of SARS-CoV-2 5'-poly(U)-gRNA complement (minus strand) (MN908947.3), RTC
  SARS-CoV-2 5'-poly(U)-gRNA complement (minus strand) (MN908947.3): with Poly(U) at 29903
  RTC = complex of nsp7:nsp8:nsp12:nsp14:nsp10:nsp13:nsp15, nsp3:nsp4:nsp6, nsp16:nsp10
  nsp7:nsp8:nsp12:nsp14:nsp10:nsp13:nsp15 = complex of nsp7:nsp8:nsp12:nsp14:nsp10:nsp13, nsp15 hexamer
  nsp7:nsp8:nsp12:nsp14:nsp10:nsp13 = complex of 2 Helicase (rep)(5325-5925), nsp7:nsp8:nsp12:nsp14:nsp10
  nsp7:nsp8:nsp12:nsp14:nsp10 = complex of nsp7:nsp8:nsp12, nsp10:nsp14
  nsp7:nsp8:nsp12 = complex of nsp7:nsp8, nsp8, nsp12:2Fe4S4
  nsp7:nsp8 = complex of N6GMPLys-nsp7, nsp8
  N6GMPLys-nsp7 = any of N6GMPLys-pp1a-ns7 (ORF1ab), N6GMPLys-nsp7 (rep)
  N6GMPLys-pp1a-ns7 (ORF1ab): with N6-(phospho-5'-guanosine)-L-lysine at 3861
  N6GMPLys-nsp7 (rep): with N6-(phospho-5'-guanosine)-L-lysine at 3861
  nsp8 = any of pp1a-ns8 (ORF1ab), pp1ab-ns8 (rep)
  nsp12:2Fe4S4 = complex of 2 (4Fe-4S)(2+), pp1ab-nsp12 (rep)
  (4Fe-4S)(2+) = tetra-mu3-sulfido-tetrairon(2+)
  nsp10:nsp14 = complex of nsp10, pp1ab-nsp14 (rep)(5926-6452)
  nsp10 = any of pp1a-ns10 (ORF1ab), pp1ab-ns10 (rep)
  nsp15 hexamer = complex of 6 pp1ab-nsp15 (rep)(6453-6798)
  nsp3:nsp4:nsp6 = complex of nsp6, nsp3:nsp4
  nsp6 = any of pp1a-nsp6 (ORF1ab), pp1ab-nsp6 (rep)
  nsp3:nsp4 = complex of nsp4, nsp3
  nsp4 = any of pp1a-ns4 (ORF1ab) {N-glycosylated residue at 2871}, pp1ab-nsp4 (rep)(2764-3263) {N-glycosylated residue}
  nsp3 = any of pp1a-ns3 (ORF1ab) {N-glycosylated residue}, pp1ab-nsp3 (rep) {N-glycosylated residue}
  nsp16:nsp10 = complex of 2 Mg2+/Mn2+, pp1ab-nsp16 (rep)(6799-7096), nsp10
  Mg2+/Mn2+ = any of Mg2+, Mn2+
  SARS-CoV-2 gRNA:RTC: 5'-poly(U) RNA minus strand = complex of SARS-CoV-2 nascent genomic 5'-poly(U)-RNA complement (minus strand) (MN908947.3), SARS-CoV-2 gRNA:RTC
  SARS-CoV-2 nascent genomic 5'-poly(U)-RNA complement (minus strand) (MN908947.3): with Poly(U) at 29903
  SARS-CoV-2 gRNA:RTC = complex of RTC, m7G(5')pppAm-capped, polyadenylated SARS-CoV-2 genomic RNA (plus strand) (MN908947.3)
  m7G(5')pppAm-capped, polyadenylated SARS-CoV-2 genomic RNA (plus strand) (MN908947.3): with 5'-end (N7-methyl 5'-triphospho-guanosine)-(2'-O-methyl-adenosine)(2−) residue at 1, Poly(A) at 29903
  SARS-CoV-2 dsRNA intermediates:IFIH1 = complex of IFIH1, SARS-CoV-2 dsRNA intermediates:RTC
References, PMID: 32529952, 29152578, 32198201, 33504779, 34403466, 34211037, 28484023, 33564093, 34101213, 33116300, 18798692, 28143984, 32511376, 32728018, 28158275, 34143953, 24478444, 33972410, 17210170, 33514628, 32304108, 33440148, 32709887, 29307596, 22022266, 21085181, 33016237, 32447571, 32979938, 32709886

14. SARS-CoV-2 6 binds KPNA2
Accessory open reading frame protein 6 (ORF6 or 6) of severe acute respiratory syndrome coronavirus 2 (SARS-CoV-2) exhibited strong inhibition on type I interferon (IFN)-responsive promoter activation in human embryonic kidney 293 (HEK293) cells that were transfected with luciferase reporter plasmid pIFN-β-luc and viral protein expressing plasmid (Li JY et al. 2020; Yuen CK et al. 2020; Xia H et al. 2020; Lei X et al. 2020). Fluorescence microscopy revealed that the overexpression of viral 6 (ORF6) protein blocked translocation of interferon regulatory factor 3 (IRF3) to the cell nucleus in poly(I:C)-induced human alveolar basal epithelial A549 cells (Xia H et al. 2020) and in Sendai virus (SeV)-induced HEK293T cells (Lei X et al. 2020). Mutagenesis analysis showed that the C-terminus of SARS-CoV-2 6 (from a.a. 53 to 61) is responsible for its antagonistic activity (Lei X et al. 2020). Co-immunoprecipitation using HEK293 cells that were co-transfected with FLAG-tagged ORF6-expressing plasmid and HA-tagged karyopherin α 1–6 (KPNA1–6) plasmids showed that viral ORF6 selectively interacted with KPNA2 but not the other KPNAs, suggesting that ORF6 inhibits IFN-β production by binding to KPNA2 to block IRF3 nuclear translocation (Xia H et al. 2020). Moreover, overexpression of viral ORF6 blocked STAT1 nuclear translocation in HEK293T cells (Lei X et al. 2020). Similar findings were reported for SARS-CoV-1 6 (ORF6) which inhibited IRFs-mediated IFN production (Kopecky-Bromberg SA et al. 2007) and antagonized STAT1 function (IFN signaling) by tethering the nuclear import factors KPNA2 and KPNB1 to the ER/Golgi membrane (Frieman M et al. 2007). These data suggest that SARS-CoV 6 antagonizes both production and signaling of type I IFNs by preventing nuclear translocation of transcription factors.
This Reactome event describes binding of SARS-CoV-2 6 to KPNA2.
Inputs: 6(1-61) [endoplasmic reticulum-Golgi intermediate compartment membrane] + KPNA2 [cytosol]
Outputs: KPNA2:6 [endoplasmic reticulum-Golgi intermediate compartment membrane]
Where:
  KPNA2:6 = complex of 6(1-61), KPNA2
References, PMID: 32529952, 17108024, 32979938, 32589897, 17596301, 32733001
Follows, from another pathway: mRNA6 is translated to protein 6

15. Dimerized phospho-IRF3, IRF7 is transported to the nucleus
Phosphorylation-induced dimerization and activation of interferon regulatory factor 3 (IRF3) or IRF7 results in the translocation of IRF3/IRF7 dimer from the cytosol into the nucleus.
SARS-CoV-2 6 (ORF6) interacts with importin KPNA2 and components of the nuclear pore complex, NUP98 and RAE1, to block nuclear translocation of transcription factors such as IRF3 (Xia H et al. 2020; Miorin L et al. 2020).
Inputs: phosphorylated IRF3 and/or IRF7 dimer [cytosol]
Outputs: phosphorylated IRF3 and/or IRF7 dimer [nucleoplasm]
Negative regulators: KPNA2:6 [endoplasmic reticulum-Golgi intermediate compartment membrane] (active unit: 6(1-61)) | 6:NPC [nuclear envelope] (active unit: 6(1-61))
Where:
  phosphorylated IRF3 and/or IRF7 dimer = any of p-2S-IRF7:p-2S-IRF7, IRF3:IRF3 phosphorylated
  p-2S-IRF7:p-2S-IRF7 = complex of 2 p-S477,479-IRF7
  p-S477,479-IRF7: with O-phospho-L-serine at 477, O-phospho-L-serine at 479
  IRF3:IRF3 phosphorylated = complex of 2 p-T,4S-IRF3
  p-T,4S-IRF3: with O-phospho-L-serine at 396, O-phospho-L-serine at 398, O-phospho-L-serine at 402, O-phospho-L-serine at 405, O-phospho-L-threonine at 404
References, PMID: 33097660, 12692549, 32979938

16. SARS-CoV-2 M binds TBK1
Ectopic expression of the severe acute respiratory syndrome coronavirus type 2 (SARS-CoV-2) membrane (M) protein was found to suppress production of type I and III IFNs in human embryonic kidney 293T cells (HEK293 cells) induced by Sendai virus infection or overexpression of RIG-I (DDX58), MDA5 (IFIH1), MAVS, TBK1 and IKKε (IKBKE) proteins (Zheng Y et al. 2020; Sui L et al. 2021). The inhibitory effect of viral M on the production of type I and III IFNs was also observed in human alveolar basal epithelial (A549) cells (Zheng Y et al. 2020). Co-immunoprecipitation experiments showed the interaction between SARS-CoV-2 M and human TBK1 upon co-expression in HEK293T (Zheng Y et al. 2020; Sui L et al. 2021). The interaction of viral M with TBK1 is thought to induce ubiquitin-mediated degradation of TBK1 thus inhibiting IRF3 activation in HEK293T cells (Sui L et al. 2021). Besides interacting with TBK1, the viral M co-immunoprecipitated with DDX58, MAVS, IKBKE (Zheng Y et al. 2020) and MDA5 (IFIH1), TRAF3, but not DDX58 (Sui L et al. 2021). SARS‑CoV‑2 M protein is thought to prevent the formation of the TRAF3:TANK:TBK1/IKBKE complex and thereby inhibit TBK1/IKBKE‑dependent activation of IRF3/IRF7 transcription factors downstream of MAVS (Zheng Y et al. 2020; Sui L et al. 2021). Similar results were reported for the SARS-CoV-1 M protein (Siu KL et al. 2009; 2014).
This Reactome event shows binding of the ER-localized SARS-CoV-2 M protein to TBK1.
Inputs: TBK1 [cytosol] + M(1-221) [endoplasmic reticulum-Golgi intermediate compartment membrane]
Outputs: M:TBK1 [endoplasmic reticulum-Golgi intermediate compartment membrane]
Where:
  M:TBK1 = complex of TBK1, M(1-221)
References, PMID: 33372174, 34084167, 24509444, 19380580

These steps make up the pathway: SARS-CoV-2 activates/modulates innate and adaptive immune responses
Reactome R-HSA-9705671